XTL-001 Drug Metabolism (SMP0127907)

Organism: Homo sapiens
Category: Metabolite Pathway / Metabolic

Compounds and other labels in the diagram
Amino acids; Protein